MNXR167207: very-long-chain 3-oxoacyl-CoA synthase

Reaction: malonyl-CoA (MNXM1106093) + octacosanoyl-CoA (MNXM145792) + H(+) (MNXM1) = CO2 (MNXM13) + 3-oxo-triacontanoyl-CoA (MNXM146104) + CoA (MNXM727276)
Mass and charge balanced.
Compounds:
- malonyl-CoA (MNXM1106093; chebi:57384), C24H33N7O19P3S, charge -5, SMILES CC(C)(COP(=O)([O-])OP(=O)([O-])OC[C@H]1O[C@@H](N2C=NC3=C2N=CN=C3N)[C@H](O)[C@@H]1OP(=O)([O-])[O-])[C@@H](O)C(=O)NCCC(=O)NCCSC(=O)CC(=O)[O-]
- octacosanoyl-CoA (MNXM145792; chebi:74141), C49H86N7O17P3S, charge -4, SMILES CCCCCCCCCCCCCCCCCCCCCCCCCCCC(=O)SCCNC(=O)CCNC(=O)[C@H](O)C(C)(C)COP(=O)([O-])OP(=O)([O-])OC[C@H]1O[C@@H](N2C=NC3=C2N=CN=C3N)[C@H](O)[C@@H]1OP(=O)([O-])[O-]
- H(+) (MNXM1; mnx:PROTON), H, charge 1, SMILES [H+]
- CO2 (MNXM13; chebi:16526), CO2, charge 0, SMILES O=C=O
- 3-oxo-triacontanoyl-CoA (MNXM146104; chebi:74228), C51H88N7O18P3S, charge -4, SMILES CCCCCCCCCCCCCCCCCCCCCCCCCCCC(=O)CC(=O)SCCNC(=O)CCNC(=O)[C@H](O)C(C)(C)COP(=O)([O-])OP(=O)([O-])OC[C@H]1O[C@@H](N2C=NC3=C2N=CN=C3N)[C@H](O)[C@@H]1OP(=O)([O-])[O-]
- CoA (MNXM727276; chebi:57287), C21H32N7O16P3S, charge -4, SMILES CC(C)(COP(=O)([O-])OP(=O)([O-])OC[C@H]1O[C@@H](N2C=NC3=C2N=CN=C3N)[C@H](O)[C@@H]1OP(=O)([O-])[O-])[C@@H](O)C(=O)NCCC(=O)NCCS
EC numbers: 2.3.1.199 (very-long-chain 3-oxoacyl-CoA synthase)

The same reaction in each source database:
- MetaCyc RXN-20336: malonyl-CoA + octacosanoyl-CoA + H+ => 3-oxotriacontanoyl-CoA + CO2 + coenzyme A
- Rhea 36807: octacosanoyl-CoA + malonyl-CoA + H(+) = 3-oxo-triacontanoyl-CoA + CO2 + CoA
